MNXR131368: hydroxydechloroatrazine ethylaminohydrolase

Reaction: N-isopropylammelide + methylamine = 6-Hydroxy-4-(N-isopropylamino)-2-(N-methylamino)-1,3,5-triazine + H(+) + H2O
Mass and charge balanced.
EC numbers: 3.5.4.43 (hydroxydechloroatrazine ethylaminohydrolase)

The same reaction in each source database:
- SABIO-RK 12487: H2O + 6-Hydroxy-4-(N-isopropylamino)-2-(N-methylamino)-1,3,5-triazine = Methylamine + N-Isopropylammelide
